Molecular pathways of dietary protein (leucine, HMB)
Combined Protein, Probiotics, and Exercise Therapy for Sarcopenia: A Comprehensive Review. Ryuk Jun Kwon, et al. Cells. 2025 Sep;14(17). PMC12427868, F2

Molecular pathways of dietary protein (leucine, HMB). Arrows indicate activation (↑) or inhibition (↓) of the pathway
